PCDHA13
Organism: Homo sapiens
Protein name: Protocadherin alpha-13

Ligands in cell-cell communication lists:
PCDHA13 (Protocadherin alpha-13): listed by CellChatDB v2; PCDH signalling; cell-cell contact; PMID 35253643, 32694982
PCDHGB1 (Protocadherin gamma-B1): listed by NicheNet v1; predicted